Type: small molecule
Organism: Homo sapiens

Targets:
- [this small molecule] up-regulates the quantity of dTMP(2-) (small molecule) as its precursor. PMID 21876188

Regulator: dUMP(2-)
Identifier: CHEBI:246422